RHEA:53832: methylcytosine dioxygenase

Enzyme classification: EC 1.14.11.80, methylcytosine dioxygenase
Equation: a 5-formyl-2'-deoxycytidine in DNA + 2-oxoglutarate + O2 = a 5-carboxyl-2'-deoxycytidine in DNA + succinate + CO2 + H(+)
Left side:
- a 5-formyl-2'-deoxycytidine in DNA: GENERIC:13656; reactive part 5-formyl dCMP residue (CHEBI:137731)
- 2-oxoglutarate [2-oxoglutarate(2−)]: CHEBI:16810; formula C5H4O5, charge -2; SMILES O=C([O-])CCC(=O)C(=O)[O-]
- O2 [dioxygen]: CHEBI:15379; formula O2, charge 0; SMILES O=O
Right side:
- a 5-carboxyl-2'-deoxycytidine in DNA: GENERIC:13657; reactive part 5-carboxyl dCMP residue (CHEBI:137732)
- succinate [succinate(2−)]: CHEBI:30031; formula C4H4O4, charge -2; SMILES O=C([O-])CCC(=O)[O-]
- CO2 [carbon dioxide]: CHEBI:16526; formula CO2, charge 0; SMILES O=C=O
- H(+) [hydron]: CHEBI:15378; formula H, charge 1; SMILES [H+]
Reaction SMILES (left to right): *O[C@H]1C[C@H](N2C=C(C=O)C(N)=NC2=O)O[C@@H]1COP(*)(=O)[O-].O=C([O-])CCC(=O)C(=O)[O-].O=O>>*O[C@H]1C[C@H](N2C=C(C(=O)[O-])C(N)=NC2=O)O[C@@H]1COP(*)(=O)[O-].O=C([O-])CCC(=O)[O-].O=C=O.[H+]
Status: approved, chemically balanced.
Gene Ontology function: GO:0070579 DNA 5-methylcytosine dioxygenase activity
Cross-references: MetaCyc RXN-23270; KEGG R13109

Enzymes curated in Swiss-Prot (11 proteins, 6 organisms):
- Homo sapiens (Human): TET3, Methylcytosine dioxygenase TET3 (O43151; by similarity); TET2, Methylcytosine dioxygenase TET2 (Q6N021; experimental; PMID:24315485); TET1, Methylcytosine dioxygenase TET1 (Q8NFU7; curator inference; PMID:21778364)
- Mus musculus (Mouse): Tet1, Methylcytosine dioxygenase TET1 (Q3URK3; experimental; PMID:21778364); Tet2, Methylcytosine dioxygenase TET2 (Q4JK59; experimental; PMID:21778364, PMID:21817016); Tet3, Methylcytosine dioxygenase TET3 (Q8BG87; experimental; PMID:21778364, PMID:26774490)
- Naegleria gruberi (Amoeba): TET1, Tet-like dioxygenase 1 (D2W6T1; experimental; PMID:24390346, PMID:26323320)
- Drosophila melanogaster (Fruit fly): Tet, Methylcytosine dioxygenase TET (M9NEY8; curator inference; PMID:25936838)
- Xenopus laevis (African clawed frog): tet3-a, Methylcytosine dioxygenase tet3-A (A0A1L8GSA2; by similarity); tet3-b, Methylcytosine dioxygenase tet3-B (K9JHZ4; by similarity)
- Xenopus tropicalis (Western clawed frog) (Silurana tropicalis): tet3, Methylcytosine dioxygenase tet3 (A0JP82; by similarity)

Literature: PMID:21778364
